Organism: Bos taurus
Type: enzyme
General function: Involved in dopamine receptor binding

## Associated metabolites
Dopamine

Protein: Neuron-specific protein family member 2 (gene NSG2, UniProt Q0VCZ0, BMDBP02695)